MNXR154501: 1-Octadecanoyl-sn-glycerol-3-phosphate O-acyltransferase (C16:1(9Z)) (CoA Substrate)

Reaction: 1-octadecanoyl-2-9-hexadecenoyl-sn-glycerol-3-phosphate (MNXM1093546) + CoA (MNXM727276) = (9Z)-hexadecenoyl-CoA (MNXM1364251) + 1-octadecanoyl-sn-glycero-3-phosphate (MNXM734212)
Not balanced or not checked.
Compounds:
- 1-octadecanoyl-2-9-hexadecenoyl-sn-glycerol-3-phosphate (MNXM1093546; biggM:pa1801619Z)
- CoA (MNXM727276; chebi:57287), C21H32N7O16P3S, charge -4, SMILES CC(C)(COP(=O)([O-])OP(=O)([O-])OC[C@H]1O[C@@H](N2C=NC3=C2N=CN=C3N)[C@H](O)[C@@H]1OP(=O)([O-])[O-])[C@@H](O)C(=O)NCCC(=O)NCCS
- (9Z)-hexadecenoyl-CoA (MNXM1364251; chebi:61540), C37H60N7O17P3S, charge -4, SMILES CCCCCC/C=C\CCCCCCCC(=O)SCCNC(=O)CCNC(=O)[C@H](O)C(C)(C)COP(=O)([O-])OP(=O)([O-])OC[C@H]1O[C@@H](N2C=NC3=C2N=CN=C3N)[C@H](O)[C@@H]1OP(=O)([O-])[O-]
- 1-octadecanoyl-sn-glycero-3-phosphate (MNXM734212; chebi:74565), C21H41O7P, charge -2, SMILES CCCCCCCCCCCCCCCCCC(=O)OC[C@@H](O)COP(=O)([O-])[O-]

The same reaction in each source database:
- BiGG AGPATCOA_STC_HDE_c (1-Octadecanoyl-sn-glycerol-3-phosphate O-acyltransferase (C16:1(9Z)) (CoA Substrate)): Coenzyme A + 1-octadecanoyl-2-9-hexadecenoyl-sn-glycerol-3-phosphate = 1-octadecanoyl-sn-glycerol 3-phosphate + Hexadecenoyl-CoA (n-C16:1CoA)
